One subsystem of OptFlux repository model Arabidopsis_core_model, a genome-scale metabolic model of Arabidopsis thaliana: 6 reactions and 15 genes.

- Fructose 6-phosphate <-> Glucose 6-phosphate in the chloroplast. G6P isomerase (EC 5.3.1.9), encoded by 2*(PGI1 [AT4G24620]).
- Glucose 6-phosphate <-> Glucose 1-phosphate in the chloroplast. Phosphoglucomutase (EC 5.4.2.2), encoded by PGM3 [AT1G23190] or PGM2 [AT1G70730] or PGM [AT5G51820].
- ATP + Glucose 1-phosphate -> ADP-Glucose + Diphosphate, Pyrophosphate in the chloroplast. G1P adenylyltransferase (EC 2.7.7.27), encoded by 2*(APL1 [AT5G19220] or APL2 [AT1G27680] or APL3 [AT4G39210] or APL4 [AT2G21590]) and 2*(ADG1 [AT5G48300] or APS2 [AT1G05610]).
- H2O, water + ADP-Glucose -> H+, proton + ADP + Starch, X+1 glucose units in the chloroplast. starch synthase (EC 2.4.1.21), encoded by SS1 [AT5G24300] or SS2 [AT3G01180] or SS3 [AT1G11720] or SS4 [AT4G18240].
- ADP-Glucose + Starch, X+1 glucose units -> H+, proton + ADP + Starch, X+2 glucose units in the chloroplast. starch synthase (EC 2.4.1.21), encoded by SS1 [AT5G24300] or SS2 [AT3G01180] or SS3 [AT1G11720] or SS4 [AT4G18240].
- ADP-Glucose + Starch, X+2 glucose units -> H+, proton + ADP + Starch, X+3 glucose units in the chloroplast. starch synthase (EC 2.4.1.21), encoded by SS1 [AT5G24300] or SS2 [AT3G01180] or SS3 [AT1G11720] or SS4 [AT4G18240].

Subsystem: starch synthesis